Pathway: AMP biosynthesis via salvage pathway
Organism: Pseudomonas aeruginosa (strain LESB58)

Class: Purine metabolism

Sub-pathway: AMP from ADP
Step 1 of 1: Adenylate kinase, gene adk (PLES_12981), UniProt B7V109, EC 2.7.4.3
  AMP + ATP = 2 ADP [RHEA:12973]
  Location: Cytoplasm
  Evidence for the pathway: by sequence model

Sub-pathway: AMP from adenine
Step 1 of 1: Adenine phosphoribosyltransferase, gene apt (PLES_37851), UniProt B7UVH9, EC 2.4.2.7
  AMP + diphosphate = 5-phospho-alpha-D-ribose 1-diphosphate + adenine [RHEA:16609]
  Location: Cytoplasm
  Function: Catalyzes a salvage reaction resulting in the formation of AMP, that is energically less costly than de novo synthesis.
  Evidence for the pathway: by sequence model
